Disease: HARP syndrome
KEGG disease H02209
Category: Nervous system disease

HARP (hypoprebetalipoproteinemia, acanthocytosis, retinitis pigmentosa, and pallidal degeneration) is a rare syndrome with many clinical similarities to pantothenate kinase associated neurodegeneration (PKAN). Both HARP and PKAN are caused by mutations in the gene encoding pantothenate kinase 2 (PANK2). HARP is distinguished by a specific lipoprotein abnormality. Patients have decreased or absent pre-beta lipoproteins consisting of very-low-density lipoproteins (VLDL).

Genes
PANK2 (pantothenate kinase 2)

Pathways
Pantothenate and CoA biosynthesis (hsa00770)

Parent group
Pantothenate kinase-associated neurodegeneration
Core neuroacanthocytosis syndromes
Neurodegeneration with brain iron accumulation

Classification
Human diseases in ICD-11 classification > 05 Endocrine, nutritional or metabolic diseases > Metabolic disorders > Disorders of metabolite absorption or transport > 5C64  Disorders of mineral absorption or transport

Cross-references
ICD-11: 5C64.10
ICD-10: G23.0
MeSH: C564603
OMIM: 607236

References
Ching KH et al. HARP syndrome is allelic with pantothenate kinase-associated neurodegeneration. Neurology 58:1673-4 (2002) doi:10.1212/WNL.58.11.1673
Houlden H et al. Compound heterozygous PANK2 mutations confirm HARP and Hallervorden-Spatz syndromes are allelic. Neurology 61:1423-6 (2003) doi:10.1212/01.WNL.0000094120.09977.92
